EPHB1: innate immunity interactions
Curated in InnateDB. Organism: Homo sapiens.

- EGR1 interacts with EPHB1 (physical association; EPHB1 dna). chromatin immunoprecipitation assay, prostate cancer cell line, PMID 19032775